A pathway in Homo sapiens.

Steps of the pathway:
- (CXCL1, CXCL5, CXCL6, CXCL8) binds CXCR1
- (CXCL1, CXCL5, CXCL6, CXCL8) binds CXCR2
- (IFNA (IFNA2), IFNB1, IFNW1, IFNK, IFNT1) binds (IFNAR1, IFNAR2)
- CCL1 binds CCR8
- CCL1 binds ACKR4
- IL6 binds (IL6R, IL6ST)
- TNF binds TNFR1 (TNFRSF1A)
- TNF binds TNFR2 (TNFRSF1B)
- (TGFB1, TGFB2, TGFB3) binds (TGFBR1, TGFBR2)
- (TGFB1, TGFB2, TGFB3) binds (ACVRL1, TGFBR2)
- LTA binds TNFR1 (TNFRSF1A)
- LTA binds TNFR2 (TNFRSF1B)
- LTA binds LTBR
- LTA binds HVEM (TNFRSF14)
- IL2 binds (IL2RA, IL2RB, IL2RG)
- IL2 binds (IL2RA, IL2RB)
- CCL25 binds CCR9
- IL11 binds (IL11RA, IL6ST)
- LTB binds LTBR
- (CCL19, CCL21) binds ACKR4
- (CCL19, CCL21) binds CCR7
- LIGHT (TNFSF14) binds LTBR
- LIGHT (TNFSF14) binds HVEM (TNFRSF14)
- LIGHT (TNFSF14) binds DCR3 (TNFRSF25)
- (BMP2 (BMPR2), BMP4, GDF5, GDF6, GDF7) binds (BMPR1A, ACVR2A)
- (BMP2 (BMPR2), BMP4, GDF5, GDF6, GDF7) binds (BMPR1A, ACVR2B)
- (BMP2 (BMPR2), BMP4, GDF5, GDF6, GDF7) binds (BMPR1A, BMPR2)
- (BMP2 (BMPR2), BMP4, GDF5, GDF6, GDF7) binds (BMPR1B, ACVR2A)
- (BMP2 (BMPR2), BMP4, GDF5, GDF6, GDF7) binds (BMPR1B, BMPR2)
- (CXCL2, CXCL3, CXCL7 (PPBP)) binds CXCR2
- IFNG binds (IFNGR1, IFNGR2)
- GDF15 binds (?, TGFBR2)
- IL12 binds (IL12RB1, IL12RB2)
- IL4 binds (IL4R, IL2RG)
- (CCL3L1, CCL4, CCL4L1, CCL4L2) binds CCR5
- FASLG binds DCR3 (TNFRSF25)
- FASLG binds FAS
- (GDF2, BMP10) binds (ACVRL1, ACVR2A)
- (GDF2, BMP10) binds (ACVRL1, BMPR2)
- IL23A binds (IL23R, IL12RB1)
- IL7 binds (IL7R, IL2RG)
- (CXCL4 (PF4), CXCL4L1 (PF4V1), CXCL9, CXCL10, CXCL11) binds CXCL3
- VEGI (TNFSF15) binds DCR3 (TNFRSF25)
- VEGI (TNFSF15) binds DR3 (TNFRSF25)
- (IL1A, IL2A) binds (IL1R1, IL1RAP)
- IL27 binds (IL27RA, IL6ST)
- IL9 binds (IL9R, IL2RG)
- IL1RN binds IL1R2
- INHA binds ACVR2A
- (CCL17, CCL22) binds CCR4
- TNFSF10 binds DR4 (TNFRSF10A)
- TNFSF10 binds DR5 (TNFRSF10B)
- TNFSF10 binds DCR1 (TNFRSF10C)
- TNFSF10 binds DCR2 (CCR6)
- (IL1F5 (IL36RN), IL1F6 (IL36A), IL1F8 (IL36B), IL1F9 (IL36G), IL1F10 (IL38)) binds (IL1RL2 (IL36R), IL18RAP)
- IL31 binds (IL31RA, IL6ST)
- BMP3 binds ACVR2B
- BMP15 binds (BMPR1B, BMPR2)
- IL15 binds (IL15RA, IL2RB, IL2RG)
- CXCL13 binds CXCL3
- CXCL13 binds CXCR5
- CCL5 binds CCR4
- CCL5 binds CCR5
- ? binds DR6 (TNFRSF21)
- IL35 binds (IL12RB2, IL6ST)
- GDF10 binds (ACVR1B, ACVR2A)
- IL21 binds (IL21R, IL2RG)
- CXCL12 binds CXCR4
- CXCL12 binds CXCR7 (ACKR3)
- CCL3 binds CCR5
- CCL3 binds CCR1
- GDF11 binds (TGFBR1, ACVR2A)
- GDF11 binds (TGFBR1, ACVR2B)
- GDF11 binds (ACVR1B, ACVR2A)
- GDF11 binds (ACVR1B, ACVR2B)
- (CLCF1, CNTF) binds (CNTFR, LIFR, IL6ST)
- EDA binds EDAR
- (IL1F7 (IL37), IL18) binds (IL18R1, IL18RAP)
- TSLP binds (IL21R, IL2RG)
- MSTN binds (TGFBR1, ACVR2B)
- MSTN binds ACVR1B
- CXCL16 binds CXCR6
- CCL8 binds CCR5
- CCL8 binds CCR11 (ACKR4)
- CCL8 binds CCR2
- EDA binds XEDAR (EDA2R)
- INHBA binds (ACVR1B, ACVR2A)
- INHBA binds (ACVR1B, ACVR2B)
- CXCL14 binds ?
- (CCL9, CCL14, CCL16, CCL23) binds CCR1
- IL33 binds (ST2 (IL33R), IL1RAP)
- CTF (NFIC) binds (CNTFR, LIFR, IL6ST)
- NGF binds NGFR
- IL3 binds (IL3RA, CSF2RB)
- (INHBB, GDF1, GDF3, NODAL) binds (ACVR1B, ACVR2A)
- (INHBB, GDF1, GDF3, NODAL) binds (ACVR1B, ACVR2B)
- (INHBB, GDF1, GDF3, NODAL) binds (ACVR1C, ACVR2A)
- (INHBB, GDF1, GDF3, NODAL) binds (ACVR1C, ACVR2B)
- CXCL15 binds ?
- (BMP5, BMP6, BMP7, BMP8 (BMP8B)) binds (ACVR1, ACVR2A)
- (BMP5, BMP6, BMP7, BMP8 (BMP8B)) binds (ACVR1, ACVR2B)
- (BMP5, BMP6, BMP7, BMP8 (BMP8B)) binds (ACVR1, BMPR2)
- (BMP5, BMP6, BMP7, BMP8 (BMP8B)) binds (BMPR1A, ACVR2A)
- (BMP5, BMP6, BMP7, BMP8 (BMP8B)) binds (BMPR1A, ACVR2B)
- (BMP5, BMP6, BMP7, BMP8 (BMP8B)) binds (BMPR1A, BMPR2)
- (BMP5, BMP6, BMP7, BMP8 (BMP8B)) binds (BMPR1B, ACVR2A)
- (BMP5, BMP6, BMP7, BMP8 (BMP8B)) binds (BMPR1B, ACVR2B)
- (BMP5, BMP6, BMP7, BMP8 (BMP8B)) binds (BMPR1B, BMPR2)
- LIF binds (CNTFR, LIFR)
- CXCL17 binds ?
- RANKL (TNFSF11) binds OPG (TNFRSF11B)
- RANKL (TNFSF11) binds RANK (TNFRSF11A)
- IL5 binds (IL5RA, CSF2RB)
- IL17A binds IL17RA
- TWEAK (TNFSF12) binds FN14 (TNFRSF12A)
- CNTF binds (CNTFR, LIFR)
- CCL15 binds CCR1
- CCL15 binds CCR3
- CSF2 binds (CSF2RA, CSF2RB)
- CD70 binds CD27
- CTF (NFIC) binds (CNTFR, LIFR)
- IL17B binds IL17RB
- (XCL1, XCL2) binds XCR1
- CCL13 binds CCR1
- CCL13 binds CCR3
- CCL13 binds CCR11 (ACKR4)
- CCL13 binds CCR2
- CD30L binds CD30 (TNFRSF8)
- GDF9 binds (ACVR1C, ACVR2B)
- IL17C binds IL17RE (IL25)
- CD40LG binds CD40
- (CCL6, CCL7) binds CCR1
- (CCL6, CCL7) binds CCR3
- (CCL6, CCL7) binds CCR2
- IL17D binds ?
- INHBC binds ?
- IL4 binds IL4R
- IL4 binds (IL4R, IL13RA1)
- IL4 binds (IL4R, IL13RA2)
- TNFSF9 binds TNFRSF9
- INHBE binds ?
- TNFSF4 binds TNFRSF4
- IL17E (IL25) binds IL17RA
- CX3CL1 binds CX3CR1
- IL13 binds (IL4R, IL13RA1)
- IL13 binds (IL4R, IL13RA2)
- IL13 binds IL3RA
- IL13 binds IL13RA2
- IL10 binds (IL10RA, IL10RB)
- (CCL2, CCL12) binds CCR2
- GITRL binds GITR (TNFRSF18)
- AMH binds (ACVR1, AMHR2)
- AMH binds (BMPR1A, AMHR2)
- IL19 binds (IL20RA, IL20RB)
- APRIL (ANP32B) binds BCMA (TNFRSF17)
- APRIL (ANP32B) binds TACI (TNFRSF13B)
- (CCL11, CCL24, CCL26) binds CCR3
- BAFF (TNFSF13B) binds BCMA (TNFRSF17)
- BAFF (TNFSF13B) binds TACI (TNFRSF13B)
- BAFF (TNFSF13B) binds BAFFR (TNFRSF13C)
- (IL20, IL24) binds (IL22RA1, IL20RB)
- IL1RN binds ?
- ? binds TROY (TNFRSF19)
- EPO binds EPOR
- IL34 binds CSF1R
- IL22 binds (IL22RA1, IL20RB (IL10RB))
- ? binds RELT
- CCL27 binds CCR10
- GH1 binds GHR
- GH2 binds GHR
- CCL28 binds CCR10
- IL26 binds (IL10RB, IL20RA)
- PRL binds PRLR
- CCL18 binds ?
- (IL28B (IFNL3), IL28A (IFNL2), IL29 (IFNL1)) binds (IL10RB, IL28RA (IFNLR1))
- TPO binds MPL
- CCL20 binds CCR6
- CSF3 binds CSF3R
- LEP binds LEPR

Also drawn, without a connecting line: CCR3; IL17F; IL17RC; IL17RB; CSF1

Gene products (261): CCL1, CCR8, CCL25, CCR9, CCL19, ACKR4, CCR7, CCL21, CCL3L1, CCL4, CCL4L1, CCL4L2, CCL5, CCL3, CCL8, CCL15, CCL13, CCL7, CCL2, CCL11, CCL24, CCL26, CCL27, CCL28, CCL18, CCL20, CCR4, CCR5, CCR3, CCR2, CCR1, CCR10, CCR6, CCL17, CCL22, CCL14, CCL16, CCL23, CXCL1, CXCL5, CXCL6, CXCL8, CXCL2, CXCL3, PPBP, PF4, PF4V1, CXCL9, CXCL10, CXCL11, CXCL13, CXCL12, CXCL16, CXCL14, CXCL17, XCL1, XCL2, CX3CL1, CXCR1, CXCR2, CXCR5, CXCR4, ACKR3, CXCR6, XCR1, CX3CR1, IL2, IL4, IL7, IL9, IL15, IL21, TSLP, IL3, IL5, CSF2, IL13, EPO, GH1, GH2, PRL, TPO, CSF3, LEP, IL2RA, IL2RB, IL2RG, IL4R, IL7R, IL9R, IL15RA, IL21R, IL3RA, CSF2RB, IL5RA, CSF2RA, IL13RA1, IL13RA2, EPOR, GHR, PRLR, MPL, CSF3R, LEPR, IL6, IL6R, IL6ST, IL11, IL11RA, IL12RB1, IL12RB2, IL23A, IL23R, IL27, IL27RA, IL31, IL31RA, CNTFR, LIFR, CLCF1, CNTF, NFIC, LIF, IL10, IL10RA, IL10RB, IL19, IL20RA, IL20RB, IL20, IL24, IL22RA1, IL22, IL26, IFNL3, IFNL2, IFNL1, IFNLR1, IFNA2, IFNB1, IFNW1, IFNK, IFNG, IFNAR1, IFNAR2, IFNGR1, IFNGR2, IL1A, IL1R1, IL1RAP, IL1R2, IL36RN, IL36A, IL36B, IL36G, IL38, IL1RN, IL36R, IL18RAP, IL37, IL18, IL18R1, IL33, IL33R, IL17A, IL17F, IL17RA, IL17RC, IL17RB, IL17B, IL25, IL17C, IL17D, IL34, CSF1, CSF1R, TNF, TNFRSF1A, TNFRSF1B, LTA, LTBR, TNFRSF14, LTB, TNFSF14, TNFRSF25, FASLG, TNFSF15, FAS, TNFSF10, TNFRSF10A, TNFRSF10B, TNFRSF10C, TNFRSF21, EDA, EDAR, EDA2R, NGF, NGFR, TNFRSF11B, TNFSF11, TNFRSF11A, TNFSF12, TNFRSF12A, CD70, CD27, TNFRSF8, CD40LG, CD40, TNFSF9, TNFRSF9, TNFSF4, TNFRSF4, TNFRSF18, ANP32B, TNFSF13B, TNFRSF17, TNFRSF13B, TNFRSF13C, TNFRSF19, RELT, TGFB1, TGFB2, TGFB3, GDF15, GDF2, BMP10, GDF10, GDF11, MSTN, INHBA, INHBB, GDF1, GDF3, NODAL, GDF9, INHBC, INHBE, AMH, INHA, BMP3, TGFBR1, TGFBR2, ACVRL1, ACVR2A, BMPR2, ACVR2B, ACVR1B, ACVR1C, ACVR1, AMHR2, BMPR1A, BMP4, GDF5, GDF6, GDF7, BMP15, BMP5, BMP6, BMP7, BMP8B, BMPR1B

Pathway name: Cytokine-cytokine receptor interaction
Organism: Homo sapiens. WikiPathways WP5473.
Classified as: signaling pathway; cytokine mediated signaling pathway

Interactions between cytokines and their receptors.  Derived from KEGG, https://www.kegg.jp/entry/pathway+map04060.

Diagram labels: Chemokines; Class I helical cytokines; TNF family; TGFB family; CC subfamily; CXC subfamily; Gamma-chain utilizing; IL6- / IL12-like; Interferon family; IL1-like cytokines; EDA-A1; EDA-A2; IL4-like; IL17-like cytokines; C subfamily; Class II helical cytokines; IL10- / IL28-like; CX3C subfamily; Non-classified; Prolactin family
References:
- Fischer P et al. (2007) Survival pathways in hypertrophy and heart failure: the gp130-STAT3 axis. Basic Res Cardiol. PMID 17530315
- Akdis M et al. (2016) Interleukins (from IL-1 to IL-38), interferons, transforming growth factor β, and TNF-α: Receptors, functions, and roles in diseases. J Allergy Clin Immunol. PMID 27577879
- Wakefield LM et al. (2013) Beyond TGFβ: roles of other TGFβ superfamily members in cancer. Nat Rev Cancer. PMID 23612460
- Iwakura Y et al. (2011) Functional specialization of interleukin-17 family members. Immunity. PMID 21349428
- Ashkenazi A (2002) Targeting death and decoy receptors of the tumour-necrosis factor superfamily. Nat Rev Cancer. PMID 12189384
- Meenhuis A et al. (2011) The deubiquitinating enzyme DUB2A enhances CSF3 signalling by attenuating lysosomal routing of the CSF3 receptor. Biochem J. PMID 21155715
- Mueller TD et al. (2012) Promiscuity and specificity in BMP receptor activation. FEBS Lett. PMID 22710174
- Turner MD et al. (2014) Cytokines and chemokines: At the crossroads of cell signalling and inflammatory disease. Biochim Biophys Acta. PMID 24892271
- Richards CD (2013) The enigmatic cytokine oncostatin m and roles in disease. ISRN Inflamm. PMID 24381786
- Boulanger MJ et al. (2004) Shared cytokine signaling receptors: structural insights from the gp130 system. Adv Protein Chem. PMID 15500860
- Seeger P et al. (2015) The TGF-β superfamily in dendritic cell biology. Cytokine Growth Factor Rev. PMID 26115564
- Zhang Q et al. (2008) Structures and biological functions of IL-31 and IL-31 receptors. Cytokine Growth Factor Rev. PMID 18926762
- de Weerd NA et al. (2012) The interferons and their receptors--distribution and regulation. Immunol Cell Biol. PMID 22410872
- Aggarwal BB (2003) Signalling pathways of the TNF superfamily: a double-edged sword. Nat Rev Immunol. PMID 12949498
- Brocker C et al. (2010) Evolutionary divergence and functions of the human interleukin (IL) gene family. Hum Genomics. PMID 21106488
- Lopetuso LR et al. (2013) Opposing Functions of Classic and Novel IL-1 Family Members in Gut Health and Disease. Front Immunol. PMID 23847622
- Allan SM et al. (2005) Interleukin-1 and neuronal injury. Nat Rev Immunol. PMID 16034365